Relations of Homo sapiens PRKCA in PhosphoSitePlus, through Pathway Commons

PRKCA changes the state of ADAM17 [PMID 12058067, 18187448, 18722532, 20188673, 21570469, 21586567 and 13 more]; AKT1 [PMID 8978681, 9228007, 9445477, 9690513, 9722592, 10377409 and 1347 more]; CFTR [PMID 1377674, 1716180, 9385646, 11053017, 12588899, 14602047 and 21 more]; EZR [PMID 10893267, 10970850, 11146558, 14504278, 14993232, 15197272 and 49 more]; GNAZ [PMID 1939224, 2502548, 7559455, 8429024, 8647866, 9166747 and 2 more]; GRIA1 [PMID 14973229, 16055064, 18305116, 19217381, 19503082, 20353941 and 6 more]; GSTP1 [PMID 15604283, 29520271]; IKBKB [PMID 8614802, 9346484, 10022904, 10195894, 10433815, 10823818 and 58 more]; KIT [PMID 7509796, 7520444, 7539802, 7693453, 9038210, 10377264 and 8 more]; NCF4 [PMID 8089108, 9804763, 11145703, 11917128, 12056906, 12732142 and 9 more]; PLD2 [PMID 12446727, 15979581, 16873675]; RAF1 [PMID 1386920, 7935389, 8321321, 8349614, 8637718, 10341237 and 29 more]; RALBP1 [PMID 16087181, 17706599, 23312004]; ROBO3 [PMID 25882844]; TP53 [PMID 9254608, 9315650, 9571186, 9620776, 9739174, 10706102 and 17 more].
PRKCA controls phosphorylation of ABCB1 [PMID 7909431, 18669648, 24275569, 32645325]; ACO1 [PMID 8262977, 12972614, 15263083, 15636585, 16424901, 19269970 and 1 more]; ADAM17 [PMID 12058067, 18187448, 18722532, 20188673, 21570469, 21586567 and 13 more]; ADAP1 [PMID 12893243]; ADD1 [PMID 8810272, 9679146, 10823823, 12743105, 15611095, 15910744 and 47 more]; ADD2 [PMID 8810272, 9679146, 15611095, 16116087, 17494752, 18452278 and 35 more]; ADRA1D [PMID 29551601, 30419287]; AFAP1 [PMID 18577577, 18669648, 21712546, 21983960, 22617229, 23749302 and 4 more]; AHR [PMID 15063792, 35405096]; AKT1 [PMID 8978681, 9228007, 9445477, 9690513, 9722592, 10377409 and 1346 more]; ANXA1 [PMID 2457390, 11482905, 19428336, 19625660, 24782913, 27634935 and 2 more]; ANXA2 [PMID 2946940, 11106498, 12962548, 18212344, 18412141, 18452278 and 39 more]; APLP2 [PMID 9109675]; APPL1 [PMID 20095645, 22685300]; AQP1 [PMID 17522053, 22334691]; AQP2 [PMID 11042132, 11067864, 11076974, 12194985, 14519593, 15625084 and 16 more]; AQP4 [PMID 19761816]; AR [PMID 18511414, 23132866, 27902483]; ARHGAP35 [PMID 19103606, 19673492, 23186163, 23312004, 23749302, 24719451 and 1 more]; ARHGDIA [PMID 17197445, 17636025, 20166139, 20363803, 20472934, 21712546 and 13 more]; ARHGDIB [PMID 22469974, 23749302, 31075185]; ARHGEF1 [PMID 21473788, 32881857]; ARRB1 [PMID 24502978]; ARX [PMID 30419043]; ATF2 [PMID 9436983, 19176525].
PRKCA controls phosphorylation of ATP5F1C [PMID 19651622, 21983960, 23186163, 23749302, 24275569, 25627689]; BCL11B [PMID 27161321]; BCL2 [PMID 9312139, 9563469, 9735392, 9738012, 10567572, 11077443 and 31 more]; BDKRB2 [PMID 11517230]; BEST1 [PMID 19635817, 29121962]; BNC1 [PMID 9223293]; C5AR1 [PMID 7642584, 10636859, 12464600, 17145764, 20058876, 23911959 and 3 more]; CASR [PMID 9694886, 12356761, 12409307, 15212956, 17376781, 20233724 and 5 more]; CD226 [PMID 9712030, 10591186, 15684041]; CD300LF [PMID 32152116]; CD36 [PMID 22247259]; CD3G [PMID 2540970, 3112151, 8187769, 8626701, 23749302]; CD4 [PMID 1674746, 15494497]; CD44 [PMID 12032545, 22865879, 37218130]; CD5 [PMID 11123317]; CDC42EP4 [PMID 21712546, 22424773, 22617229, 24117733, 24719451, 25086031 and 2 more]; CDKN1A [PMID 10753973, 11756412, 15851482, 16055744, 17855660, 19822666 and 4 more]; CDKN2A [PMID 23308265, 25723571, 29728595]; CELF1 [PMID 18570922, 22617229, 23186163, 23312004, 23749302, 24151077 and 7 more]; CFL1 [PMID 19651622, 21406692, 22855535, 23312004, 27251275]; CFLAR [PMID 19343040, 27251275]; CFTR [PMID 1377674, 1716180, 9385646, 11053017, 12588899, 14602047 and 21 more]; CHAT [PMID 12486117, 15381704]; CLDN1 [PMID 31398894]; CLDN4 [PMID 18786529, 23911959].
PRKCA controls phosphorylation of CLDN7 [PMID 22617229, 23433123]; CORO1A [PMID 23100250, 34189278]; CORO1B [PMID 16027158, 17350576, 22619279, 25800056, 27592029, 33275893]; CSNK1D [PMID 31096047]; CTNND1 [PMID 18158786, 18950621, 20363803, 21406692, 22798526, 24275569 and 5 more]; CTPS1 [PMID 17189248, 17463002]; CYBA [PMID 19948736, 20166139, 21983960, 23186163, 23312004, 24719451 and 2 more]; CYP2E1 [PMID 21209460, 24275569]; CYP3A4 [PMID 19095658, 22101235, 24275569, 25451919]; CYSLTR1 [PMID 20164059, 22115753, 22230957, 24719451, 27251275]; CYTH2 [PMID 10531036, 18042453, 20153292, 24083777, 24303080]; DLG1 [PMID 22027822]; DNM1 [PMID 17376771, 18088087, 19605734, 19651622, 20071362, 20363803 and 8 more]; DOCK8 [PMID 20164059, 23186163, 24719451, 25159151, 27251275, 28028151]; DRD2 [PMID 17869243]; DTNB [PMID 22978324, 25814448]; EGFR [PMID 1556153, 1860884, 2984676, 2987962, 3379075, 6090944 and 14 more]; EGLN2 [PMID 18710826]; EIF2S3 [PMID 21854064]; EIF4G1 [PMID 16674116, 18452278, 18669648, 19369195, 19415658, 19691289 and 25 more]; EIF6 [PMID 14654845, 18669648, 21665150, 21712546, 21983960, 25850435 and 1 more]; ELAVL1 [PMID 17392515, 18285462, 19528229, 20086103, 21310943, 23115237 and 8 more]; EP300 [PMID 11020388, 11518699, 12379484, 15006641, 21940946, 22465714 and 6 more]; EPB41 [PMID 2171679, 15611095, 21542582]; EPHA2 [PMID 18669648, 20736484, 21712546, 22424773, 22617229, 23186163 and 6 more].
PRKCA controls phosphorylation of ERBB2 [PMID 8702975, 9855018, 18799465, 24719451, 26676300]; EWSR1 [PMID 9341188, 11313922]; EZR [PMID 10893267, 10970850, 11146558, 14504278, 14993232, 15197272 and 49 more]; F11R [PMID 11027562, 18088087, 18669648, 19413330, 19651622, 19664994 and 28 more]; F3 [PMID 12920028, 15039423, 15098027, 15630487, 18297283, 20076769 and 7 more]; FBXW7 [PMID 20815813, 28850619]; FERMT3 [PMID 23749302, 25609252, 32730588]; FFAR4 [PMID 24412271, 24817122]; FLNC [PMID 21406692, 21983960, 22424773, 22617229, 23186163, 23312004 and 4 more]; FLOT1 [PMID 21399631, 31753918]; FMNL2 [PMID 26256210]; FRAT1 [PMID 16982607]; FSCN1 [PMID 8999969, 20137952, 20713986, 21406692, 21983960, 23312004 and 7 more]; FXYD1 [PMID 15621037, 16608841, 16943195, 21220422, 21653224, 21957166 and 5 more]; GHSR [PMID 35605660]; GJA1 [PMID 15534005, 17629739, 17724204, 18665255, 21983960, 22737133 and 17 more]; GMFB [PMID 9030586]; GNAZ [PMID 8429024, 9166747, 10531372, 10686433]; GNMT [PMID 30987732]; GPR15 [PMID 28615320]; GPSM2 [PMID 19651622, 20068231, 20393185, 20933426, 22424773, 22617229 and 6 more]; GRIA1 [PMID 14973229, 18305116, 19217381, 19503082, 20353941, 24367106 and 5 more]; GRIK2 [PMID 22522402, 37868810]; GRIN2A [PMID 23503100, 24719451, 34252035]; GRIN2B [PMID 11306676, 22179603, 34252035].
PRKCA controls phosphorylation of GRK2 [PMID 11042191]; GRK7 [PMID 15946941, 18803695]; GSK3A [PMID 10716737, 11035810, 11085518, 11254732, 11289110, 11331582 and 92 more]; GSK3B [PMID 7980435, 8985174, 9722592, 10716737, 11035810, 11254732 and 341 more]; GSTA4 [PMID 12646569]; GSTP1 [PMID 15604283, 29520271]; H2BC3 [PMID 10617636, 19804365, 21646345]; H3C1 [PMID 20190764, 20228790, 25482560, 25553095, 28784805]; H3C10 [PMID 20190764, 20228790, 25482560, 25553095, 28784805]; H3C11 [PMID 20190764, 20228790, 25482560, 25553095, 28784805]; H3C12 [PMID 20190764, 20228790, 25482560, 25553095, 28784805]; H3C2 [PMID 20190764, 20228790, 25482560, 25553095, 28784805]; H3C3 [PMID 20190764, 20228790, 25482560, 25553095, 28784805]; H3C4 [PMID 20190764, 20228790, 25482560, 25553095, 28784805]; H3C6 [PMID 20190764, 20228790, 25482560, 25553095, 28784805]; H3C7 [PMID 20190764, 20228790, 25482560, 25553095, 28784805]; H3C8 [PMID 20190764, 20228790, 25482560, 25553095, 28784805]; HABP4 [PMID 14699138]; HDAC4 [PMID 10869435, 10958686, 18509061, 18669648, 19276368, 20068231 and 29 more]; HDAC5 [PMID 11081517, 16980613, 18184930, 18332134, 18509061, 18951085 and 26 more]; HRH1 [PMID 10101032, 15107581, 15328002]; HSPB1 [PMID 1332886, 10383393, 11383510, 12096113, 12367505, 14612593 and 73 more]; ICOSLG [PMID 24837102]; IGFBP1 [PMID 7678248, 7683525, 18772238, 19193607, 19731965, 19765076 and 16 more]; IKBKB [PMID 9346484, 10022904, 10195894, 10823818, 11325957, 11460167 and 46 more].
PRKCA controls phosphorylation of IL2RA [PMID 2941417]; ILK [PMID 17420447, 20736484, 21712546, 22521536, 22617229, 23312004 and 12 more]; INSR [PMID 7926007, 10819237, 12472845, 19369195]; IQGAP1 [PMID 15355962, 15695813, 18669648, 20068231, 20815410, 21349850 and 14 more]; ITGB1 [PMID 18578522, 19115199, 19737024, 20926684, 21406692, 21712546 and 7 more]; ITGB2 [PMID 11700305, 12682249, 16301335, 17107954, 18550856, 23001012 and 5 more]; ITGB4 [PMID 8698818, 10477766, 12919677, 15121854, 17615294, 19005215 and 14 more]; JAK2 [PMID 27368100]; JPH2 [PMID 22389502, 22964224]; KCNA5 [PMID 16466689, 33676894]; KCNAB2 [PMID 12604245, 23749302]; KCNC4 [PMID 7993631, 9649584]; KCNE3 [PMID 16449802, 21911611]; KCNH2 [PMID 10488078, 10837251, 11953308, 22653970]; KCNJ1 [PMID 12221079, 18547545, 22139477]; KCNJ13 [PMID 18976636]; KCNJ4 [PMID 10206975]; KCNK9 [PMID 17374744]; KCNMA1 [PMID 19592459]; KCNQ2 [PMID 16319223, 34878647]; KIR3DL1 [PMID 17911614]; KIT [PMID 7509796, 7539802, 7693453, 9038210, 10377264, 12824176 and 5 more]; KLHL3 [PMID 25313067, 26435498, 27727489, 27942049, 30718414]; KRAS [PMID 3546293, 11585916, 12151388, 16043511, 16483930, 18182391 and 7 more]; KRT20 [PMID 16554440, 16608857, 20724476, 24670416, 27251275].
PRKCA controls phosphorylation of L1CAM [PMID 19720049, 20335502]; LCK [PMID 8506364, 20164059, 21406692, 21983960, 23749302, 27251275]; LCP1 [PMID 10446213, 16625055, 16636079, 17294403, 18452278, 19367720 and 33 more]; LRP1 [PMID 11158305, 15272003, 19651622, 21983960, 22424773, 23312004 and 3 more]; LRRK1 [PMID 36040231]; MAPKAP1 [PMID 30837283]; MAPT [PMID 7706316, 9108484, 9614189, 10090741, 11104762, 17562708 and 7 more]; MARCKS [PMID 1527003, 1650359, 7989336, 8132675, 9808756, 11120772 and 67 more]; MBD4 [PMID 19829383]; MET [PMID 8294430, 15075332, 23618918, 24634221, 27147579, 27281782]; MMP2 [PMID 17435175]; MYH9 [PMID 1899200, 9545325, 17567956, 21316371, 23312004, 24719451 and 5 more]; MYL9 [PMID 3036866, 10514500, 12802051, 18835557, 22136066]; NCF1 [PMID 7657821, 8089108, 8626435, 9857051, 10559253, 11145703 and 35 more]; NCF4 [PMID 9804763, 15035643, 22366891, 34264265]; NCOR1 [PMID 20071362, 21983960, 23129261, 23186163, 23749302, 24275569 and 4 more]; NF1 [PMID 26490262]; NHERF1 [PMID 12881487, 17613530, 17895247, 20071362, 20571032, 21406692 and 9 more]; NKX3-1 [PMID 11980664]; NLGN4X [PMID 25675530]; NMNAT1 [PMID 17360427]; NOS3 [PMID 10671564, 11292821, 11397791, 12511559, 12574113, 12644458 and 33 more]; NOX5 [PMID 17164239, 21297032, 21642394, 24505490, 24992705]; NOXA1 [PMID 17913709, 20110267]; NOXO1 [PMID 23322165, 23957209, 26781991].
PRKCA controls phosphorylation of NPHS1 [PMID 21321125]; NR1H4 [PMID 18755856, 27571290]; NR1I2 [PMID 19617467, 22829544, 26534988]; NR1I3 [PMID 19858220, 21873423, 23652203, 24252946, 28265001, 29133527]; NR2F6 [PMID 18701084]; NRGN [PMID 8424932, 17505539, 21406692, 25303525, 27251275]; PA2G4 [PMID 11325528, 16642037, 17316401, 17951246, 22496350, 25691158]; PACSIN2 [PMID 21983960, 22617229, 23749302, 27251275, 31801866, 37296607]; PAK5 [PMID 35969127]; PANX1 [PMID 30814251, 35563450]; PDE3A [PMID 16153182, 16964243, 18088087, 18212344, 18669648, 19261611 and 21 more]; PEBP1 [PMID 12551925, 14654844, 16916643, 17170028, 19096942, 20068231 and 12 more]; PFKFB3 [PMID 9836440, 12065600, 15896703, 16115917, 18669648, 19276368 and 32 more]; PGR [PMID 9171245, 11110801, 15572662, 18202149, 20008003, 23921636 and 4 more]; PHB2 [PMID 28555617, 33820826]; PIM1 [PMID 30017192]; PITPNC1 [PMID 19664994, 20736484, 20815410, 21728994, 21983960, 22496350 and 10 more]; PLAU [PMID 9151681, 9765311, 18844213]; PLCB3 [PMID 9660757, 10893237, 19651622, 20071362, 20736484, 21406692 and 8 more]; PLCG1 [PMID 1370476, 16525023, 19651622, 20068231, 20736484, 21406692 and 16 more]; PLD2 [PMID 15979581]; PLEK [PMID 7559487, 8615792, 18452278, 19367720, 20058876, 22115753 and 3 more]; PPARA [PMID 15131257]; PPARG [PMID 36329235]; PPP1CA [PMID 9399575].
PRKCA controls phosphorylation of PPP1R14A [PMID 11287002, 12144526, 12495628, 12563012, 12604330, 12804574 and 10 more]; PPP1R14B [PMID 10606530, 12144526, 12804574, 16397254, 18212344, 23312004 and 1 more]; PPP1R16B [PMID 27939168]; PPP1R1A [PMID 10811908, 14966518, 17046826, 17416610, 19764811, 21983960 and 6 more]; PPP2R5A [PMID 18669648, 20068231, 20363803, 21406692, 21857030, 21983960 and 10 more]; PRKAA1 [PMID 16083285, 18088087, 18669648, 18691976, 19369195, 19376078 and 21 more]; PRKCE [PMID 18237277, 18458086, 18604201, 18669648, 18691976, 23186163 and 6 more]; PRKD1 [PMID 11741879, 11912133, 11948398, 12409308, 14607845, 15024053 and 54 more]; PRKD2 [PMID 11062248, 12058027, 16928771, 17192257, 17962809, 18669648 and 25 more]; PRKD3 [PMID 16198087, 18691976, 18692497, 19276368, 19369195, 20071362 and 10 more]; PRKG1 [PMID 12609995]; PTGIR [PMID 9722557, 12016224]; PTPN1 [PMID 8491187, 21406692, 22424773, 22617229, 23186163, 23312004 and 8 more]; PTPN11 [PMID 11781100, 17287340, 19574224, 20053726, 20686112, 21712546 and 3 more]; PTPN12 [PMID 7520867, 18669648, 19651622, 20068231, 20071362, 20363803 and 27 more]; PTPN22 [PMID 32184287]; PTPN6 [PMID 15269224, 25876760, 28811476, 35258455]; RAB37 [PMID 29312551]; RAF1 [PMID 1386920, 7935389, 8321321, 8349614, 8637718, 10341237 and 25 more]; RALB [PMID 20940393]; RALBP1 [PMID 16087181, 17706599, 23312004]; RASSF1 [PMID 17563743, 18071316, 18514071, 19276349, 20655196, 21468893 and 1 more]; RELA [PMID 7739562, 7878466, 9150141, 9660950, 10521409, 11259436 and 175 more]; RET [PMID 22128160]; RGS7 [PMID 12077120].
PRKCA controls phosphorylation of RIGI [PMID 20071582, 20406818, 22114345, 23063562, 23264040, 23499489 and 9 more]; ROBO3 [PMID 25882844]; RORA [PMID 20122401, 30025153, 32686824, 34157297]; RPS6 [PMID 1737763, 1939282, 3403539, 6698958, 12376318, 12937293 and 18 more]; RPS6KB2 [PMID 12529391]; RRAD [PMID 9677319, 19276368, 22617229, 24719451]; RSC1A1 [PMID 19765263]; SATB1 [PMID 16630892, 20351170]; SCN5A [PMID 19666841, 22101522, 25815641, 32209328]; SH2B1 [PMID 21878491]; SHOC2 [PMID 25159151, 29383184]; SLC18A2 [PMID 24321511]; SLC6A2 [PMID 16740633, 23979140]; SLC6A3 [PMID 15024426, 16908408, 23161550, 28571709]; SLC6A4 [PMID 24450286]; SNAP25 [PMID 8662851, 10965039, 12164783, 12459461, 15277518, 16978778 and 4 more]; SPIC [PMID 35420633]; SPN [PMID 2530225, 19651622, 20058876, 20164059, 22115753, 22424773 and 4 more]; SRF [PMID 12809504, 16537394, 19778940]; STXBP1 [PMID 12519779, 12950453, 15489225, 16997485, 29946239]; SUN1 [PMID 28831067]; TACSTD2 [PMID 7635574, 17081983, 22617229, 23312004, 23911959, 24670416 and 7 more]; TAGLN [PMID 11053353, 17123483, 18212344, 20166139, 21406692, 21712546 and 9 more]; TAGLN2 [PMID 18088087, 18212344, 18669648, 19690332, 21406692, 21712546 and 18 more]; TBXA2R [PMID 7961988, 9054415, 9560198, 9915793, 10827090, 11015313 and 18 more].
PRKCA controls phosphorylation of TFRC [PMID 3013873, 3119581, 3129437, 18669648, 21712546, 22617229 and 3 more]; TGFBR1 [PMID 7774578, 23290522]; THOC5 [PMID 15221008]; TNNI3 [PMID 8543035, 11121119, 12044157, 12551921, 15134451, 18445579 and 26 more]; TNNT2 [PMID 24116014]; TOP1 [PMID 18408216, 20068231, 25159151, 27251275]; TP53 [PMID 9254608, 9315650, 9571186, 9620776, 9739174, 10706102 and 16 more]; TP73 [PMID 19158275]; TRPC3 [PMID 15533987, 16331690]; TRPM2 [PMID 24337049]; TRPM4 [PMID 15590641]; TRPV1 [PMID 18701070, 24920628, 31563651, 33027667]; TRPV5 [PMID 17006539]; TRPV6 [PMID 11248124, 32186440]; TTN [PMID 19764811, 20149875, 22673903, 23213108, 23220127, 23764881 and 3 more]; TUBA1A [PMID 30176291]; TUBA1C [PMID 19406749, 19691289, 21406692, 21983960, 22424773, 23312004 and 6 more]; TWIST1 [PMID 23749302, 30733340]; TXN [PMID 16097034, 20619274]; UGT1A3 [PMID 26094731]; ULK1 [PMID 35931119]; VASP [PMID 7925440, 8182057, 9685341, 10922374, 11748216, 11919161 and 42 more]; VDR [PMID 1656468, 14665442]; VIM [PMID 14762106, 18212344, 18669648, 19291697, 19664995, 20068231 and 17 more]; VTN [PMID 2448300, 9030777, 11034322, 11795878].
PRKCA controls phosphorylation of XRCC6 [PMID 34635772]; ZFP64 [PMID 35219791].
PRKCA has its phosphorylation controlled by STK3 [PMID 17192257, 17494752, 18669648, 18691976, 19651622, 19690332 and 27 more].